Category: checkpoint lag3
Organism: Homo sapiens
Source: ICELLNET, functional category of intercellular communication
Parent category: ligand

Members (14):
1. CLEC4G, FGL1, HLA-DPA1, HLA-DPB1, HLA-DQA1, HLA-DQA2, HLA-DQB1, HLA-DQB2, HLA-DRA, HLA-DRB1, HLA-DRB3, HLA-DRB4, HLA-DRB5, LGALS3